9-hydroxy-octadecanoate + a triacylglycerol = 9-(acyloxy)-octadecanoate + a 2,3-diacyl-sn-glycerol
Rhea reaction RHEA:77983

Participants:
- 9-hydroxy-octadecanoate [9-hydroxyoctadecanoate]: CHEBI:136286; formula C18H35O3, charge -1; SMILES CCCCCCCCCC(O)CCCCCCCC(=O)[O-]
- a triacylglycerol [triglyceride]: CHEBI:17855; formula C6H5O6R3, charge 0; SMILES [1*]C(=O)OCC(COC([3*])=O)OC([2*])=O
- 9-(acyloxy)-octadecanoate [9-(acyloxy)-stearate(1−)]: CHEBI:228230; formula C19H34O4R, charge -1; SMILES *C(=O)OC(CCCCCCCCC)CCCCCCCC(=O)[O-]
- a 2,3-diacyl-sn-glycerol [2,3-diacyl-sn-glycerol]: CHEBI:75524; formula C5H6O5R2, charge 0; SMILES [1*]C(=O)OC[C@@H](CO)OC([2*])=O
Reaction SMILES (left to right): CCCCCCCCCC(O)CCCCCCCC(=O)[O-].[1*]C(=O)OCC(COC([3*])=O)OC([2*])=O>>*C(=O)OC(CCCCCCCCC)CCCCCCCC(=O)[O-].[1*]C(=O)OC[C@@H](CO)OC([2*])=O
Status: approved, chemically balanced.
General form of 5 reaction(s):
- 1,2,3-tri-(9Z-octadecenoyl)-glycerol + 9-hydroxy-octadecanoate = 9-(9Z-octadecenoyloxy)-octadecanoate + 2,3-di-(9Z)-octadecenoyl-sn-glycerol (RHEA:75011)
- 1-hexadecanoyl-2,3-di-(9Z)-octadecenoyl-sn-glycerol + 9-hydroxy-octadecanoate = 9-hexadecanoyloxy-octadecanoate + 2,3-di-(9Z)-octadecenoyl-sn-glycerol (RHEA:75015)
- 1,2,3-tri-(10Z)-heptadecenoylglycerol + 9-hydroxy-octadecanoate = 2,3-di-(10Z-heptadecenoyl)-sn-glycerol + 9-(10Z-heptadecenoyloxy)-octadecanoate (RHEA:75019)
- 1,2,3-tri-(9Z,12Z)-octadecadienoylglycerol + 9-hydroxy-octadecanoate = 2,3-di-(9Z,12Z)-octadecadienoyl-sn-glycerol + 9-(9Z,12Z-octadecadienoyloxy)-octadecanoate (RHEA:75023)
- 1,2,3-tri-(9Z)-hexadecenoylglycerol + 9-hydroxy-octadecanoate = 2,3-di-(9Z)-hexadecenoyl-sn-glycerol + 9-(9Z-hexadecenoyloxy)-octadecanoate (RHEA:75027)

Literature: PMID:35676490
